A pathway in Homo sapiens.

How the pathway is wired (the order is not curated; it follows the arrows of the diagram):
1. Linoleoyl-CoA => Acetyl-CoA
2. Linoleoyl-CoA => cis,cis-3,6-Dodecadienoyl-CoA (catalysed by (HADHB, ACADL, HADHA))
3. cis,cis-3,6-Dodecadienoyl-CoA => trans,cis-Lauro-2,6-dienoyl-CoA (catalysed by DCI (ECI1))
4. trans,cis-Lauro-2,6-dienoyl-CoA => Acetyl-CoA
5. trans,cis-Lauro-2,6-dienoyl-CoA => 4-cis-dexeboyl-CoA (catalysed by (HADHA, ACADL, HADHB))
6. 4-cis-dexeboyl-CoA => 2-trans-4-cis-decadienoyl-CoA (catalysed by ACADM)
7. 2-trans-4-cis-decadienoyl-CoA => 3-trans-decenoyl-CoA (catalysed by DECR1)
8. 3-trans-decenoyl-CoA => Trans-Dec-2-enoyl-CoA (catalysed by DCI (ECI1))
9. Trans-Dec-2-enoyl-CoA => (S)-3-Hydroxydecanoyl-CoA (catalysed by ECHS1)
10. (S)-3-Hydroxydecanoyl-CoA => 3-Oxocanoyl-CoA (catalysed by HADHSC)
11. 3-Oxocanoyl-CoA => Acetyl-CoA (catalysed by (HADHB, HADHA))
12. 3-Oxocanoyl-CoA => Octaoyl-CoA (catalysed by (HADHB, HADHA))
13. Acetyl-CoA -> [TCA cycle] (dashed line)
14. Octaoyl-CoA -> Trans-Oct-2-enoyl-CoA (catalysed by ACADM)
15. Trans-Oct-2-enoyl-CoA -> (S)-3-Hydroxyoctanoyl-CoA (catalysed by ECHS1)
16. (S)-3-Hydroxyoctanoyl-CoA -> 3-Oxo-octanoyl-CoA (catalysed by HADHSC)
17. 3-Oxo-octanoyl-CoA -> Acetyl-CoA (catalysed by (HADHB, HADHA))
18. 3-Oxo-octanoyl-CoA -> Hexanoyl-CoA (catalysed by (HADHB, HADHA))
19. Hexanoyl-CoA -> Trans-Hex-2-enoyl-CoA (catalysed by ACADS)
20. Trans-Hex-2-enoyl-CoA -> (S)-Hydroxyhexanoyl-CoA (catalysed by ECHS1)
21. (S)-Hydroxyhexanoyl-CoA -> 3-Oxohexanoyl-CoA (catalysed by HADHSC)
22. 3-Oxohexanoyl-CoA -> Butanoyl-CoA (catalysed by (HADHB, HADHA))
23. 3-Oxohexanoyl-CoA -> Acetyl-CoA (catalysed by (HADHB, HADHA))
24. Butanoyl-CoA -> crotonoyl-CoA (catalysed by ACADS)
25. crotonoyl-CoA -> (S)-3-Hydroxybutanoyl-CoA (catalysed by ECHS1)
26. (S)-3-Hydroxybutanoyl-CoA -> Acetoacetyl-CoA (catalysed by HADHSC)
27. Acetoacetyl-CoA -> Acetyl-CoA (catalysed by (HADHB, HADHA, ACAT1))
28. Triacylglycerol => Fatty Acid (catalysed by LPL)
29. Triacylglycerol => Glycerol (catalysed by LPL)
30. Fatty Acid => Acyl-CoA (catalysed by (ACSL5, ACAS2 (ACSS2), ACSL1, ACSL6, ACSL4, ACSL3))
31. Acyl-CoA => Palmitoyl-CoA (catalysed by (CPT2, SLC25A20, CRAT, CPT1A, CPT1B, CHKB))
32. Palmitoyl-CoA => Trans-Hexadecanoyl-CoA (catalysed by ACADVL)
33. Trans-Hexadecanoyl-CoA => (S)-3-Hydroxyhexadecanoyl-CoA (catalysed by (HADHB, HADHA))
34. (S)-3-Hydroxyhexadecanoyl-CoA => 3-Oxopalmitoyl-CoA (catalysed by (HADHB, HADHA))
35. 3-Oxopalmitoyl-CoA => Myristoyl-CoA (catalysed by (HADHA, HADHB))
36. 3-Oxopalmitoyl-CoA => Acetyl-CoA (catalysed by (HADHA, HADHB))
37. Myristoyl-CoA => Trans-Tetradex-2-enoyl-CoA (catalysed by ACADL)
38. Trans-Tetradex-2-enoyl-CoA => (S)-3-Hydroxytetradecanoyl-CoA (catalysed by (HADHB, HADHA))
39. (S)-3-Hydroxytetradecanoyl-CoA => Dxotetradecanoyl-CoA (catalysed by (HADHA, HADHB))
40. Dxotetradecanoyl-CoA => Lauroyl-CoA (catalysed by (HADHB, HADHA))
41. Dxotetradecanoyl-CoA => Acetyl-CoA (catalysed by (HADHB, HADHA))
42. Lauroyl-CoA => 2-trans-dodecenoyl-CoA (catalysed by ACADL)
43. 2-trans-dodecenoyl-CoA => (S)-3-Hydroxydodexanonyl-CoA (catalysed by ECHS1)
44. (S)-3-Hydroxydodexanonyl-CoA => 3-Oxododexanoyl-CoA (catalysed by HADHSC)
45. 3-Oxododexanoyl-CoA => Acetyl-CoA (catalysed by (HADHB, HADHA))
46. 3-Oxododexanoyl-CoA => Decanoyl-CoA (catalysed by (HADHB, HADHA))
47. Decanoyl-CoA => Trans-Dec-2-enoyl-CoA (catalysed by ACADM)
48. Glycerol => L-Glycerol-3-Phosphate (catalysed by (GK2, GK))
49. L-Glycerol-3-Phosphate => Dihydroxyacetone Phosphate (catalysed by GPD2)
50. Dihydroxyacetone Phosphate => Glyceraldehyde-3-Phosphate (catalysed by TPI1)
51. Glyceraldehyde-3-Phosphate -> [TCA cycle] (dashed line)
52. Glutarate -> Glutaryl-CoA (catalysed by DLD)
53. Glutaryl-CoA -> crotonoyl-CoA (catalysed by GCDH)

Also drawn, without a connecting line: Lipases (PNPLA2, LIPC, LIPE, LIPF)

Members (34): HADHA, ACADM, HADHB, PNPLA2, CPT2, ACADS, ECI1, ECHS1, GCDH, HADH, ACADVL, GPD2, ACSL5, DLD, ACSS2, TPI1, GK2, ACSL1, DECR1, LIPC, SLC25A20, ACADL, CRAT, LIPE, ACSL6, CPT1A, CPT1B, ACSL4, GK, LIPF, CHKB, ACAT1, ACSL3, LPL

Compounds: crotonoyl-CoA, trans,cis-Lauro-2,6-dienoyl-CoA, 3-Oxocanoyl-CoA, 3-Oxododexanoyl-CoA, (S)-Hydroxyhexanoyl-CoA, Fatty Acid, 4-cis-dexeboyl-CoA, Octaoyl-CoA, (S)-3-Hydroxydodexanonyl-CoA, Trans-Tetradex-2-enoyl-CoA, Glutarate, Trans-Hexadecanoyl-CoA, Dxotetradecanoyl-CoA, Trans-Oct-2-enoyl-CoA, Myristoyl-CoA, (S)-3-Hydroxytetradecanoyl-CoA, Acetyl-CoA, Glutaryl-CoA, Glyceraldehyde-3-Phosphate, 2-trans-dodecenoyl-CoA, Glycerol, cis,cis-3,6-Dodecadienoyl-CoA, Trans-Dec-2-enoyl-CoA, 3-Oxo-octanoyl-CoA, 3-Oxohexanoyl-CoA, 2-trans-4-cis-decadienoyl-CoA, Butanoyl-CoA, Decanoyl-CoA, Linoleoyl-CoA, 3-Oxopalmitoyl-CoA, Dihydroxyacetone Phosphate, Trans-Hex-2-enoyl-CoA, (S)-3-Hydroxyhexadecanoyl-CoA, (S)-3-Hydroxybutanoyl-CoA, Lauroyl-CoA, Hexanoyl-CoA, L-Glycerol-3-Phosphate, Acyl-CoA, (S)-3-Hydroxydecanoyl-CoA, (S)-3-Hydroxyoctanoyl-CoA, Palmitoyl-CoA, Acetoacetyl-CoA, 3-trans-decenoyl-CoA, Triacylglycerol

This is the pathway: Fatty acid beta-oxidation
Homo sapiens pathway, WikiPathways WP143
Classified as: fatty acid degradation pathway; fatty acid metabolic pathway; lipid metabolism disorder; fatty acid beta degradation pathway

Complete fatty acid beta-oxidation pathway for saturated and unsaturated fatty acids.
Proteins on this pathway have targeted assays available via the CPTAC Assay Portal.

Linked pathways: TCA cycle
Diagram labels: Unsaturated fatty acids; Saturated fatty acids
Notes on components:
- crotonoyl-CoA: See https://www.rhea-db.org/rhea/26558
References:
- Reichmann H et al. (1988) Enzymes of fatty acid beta-oxidation in developing brain. J Neurochem. PMID 2899130